Reaction: (2E,6E)-farnesyl-diphosphate diphosphate-lyase (cyclizing, 7-epi-alpha-eudesmol-forming)
KEGG reaction R11834

Equation:
trans,trans-Farnesyl diphosphate + H2O <=> 7-epi-alpha-Eudesmol + Diphosphate

Compounds:
* H2O (C00001, H2O)
* Diphosphate (C00013, H4P2O7)
* trans,trans-Farnesyl diphosphate (C00448, C15H28O7P2)
* 7-epi-alpha-Eudesmol (C21689, C15H26O)

Enzymes:
* 7-epi-alpha-eudesmol synthase (EC 4.2.3.169)

Cross-references:
* RHEA: 54047
